[3Fe-4S] cluster and tRNA-dependent aminoacyltransferase BlsK in the biosynthesis of Blasticidin S
A [3Fe-4S] cluster and tRNA-dependent aminoacyltransferase BlsK in the biosynthesis of Blasticidin S. Xiankun Wang, et al. Proc Natl Acad Sci U S A. 2021 Jul 27;118(30):e2102318118. PMC8325364, F1

The proposed biosynthetic pathway of BS. CMP: Cytidine 5-monophosphate; AdoMet: S-Adenosylmethionine.
